# (Gal)3 (GlcNAc)5 (Man)3 (Neu5Ac)3
KEGG glycan G02891

Properties:
Mass: 2880.6
Composition: (Gal)3 (GlcNAc)5 (Man)3 (Neu5Ac)3
